Kinetic measurements of one enzymatic reaction
Trypanosoma cruzi: cruzipain (EC 3.4.22.51).
  forward direction; rate law Michaelis-Menten; recombinant; pH 6.5, 30 °C; kcat/Km(2-Aminobenzoyl-KLFFSKQ-N-(2,4-dinitrophenyl)ethylenediamine) 8.92e+05 M^-1 s^-1, kcat 2.5 s^-1, Km(2-Aminobenzoyl-KLFFSKQ-N-(2,4-dinitrophenyl)ethylenediamine) 2.8e-06 M

Reaction: H2O + 2-Aminobenzoyl-KLFFSKQ-N-(2,4-dinitrophenyl)ethylenediamine <-> FSKQ-N-(2,4-dinitrophenyl)ethylenediamine + 2-Aminobenzoyl-KLF (SABIO-RK)
MetaNetX Reaction: MNXR130631